Relations of Homo sapiens SNORD11B in Comparative Toxicogenomics Database, through Pathway Commons

SNORD11B is affected by methylisothiazolinone [PMID 31629900].